Drug: Amyl nitrite (JP18/USP)
KEGG drug D00517
Also called: Aspiral (TN); Vaporole (TN)

[Properties]
Formula: C5H11NO2
Exact mass: 117.0790
Mol weight: 117.15

[Efficacy]
Antidote (cyanide), Vasodilator, Guanylate cyclase activator

[Diseases]
Angina pectoris

[Targets]
GUCY1A
GUCY1B

[Pathways of the targets]
Vascular smooth muscle contraction (hsa04270)

[Class]
Cardiovascular agent
DG01657  Nitrovasodilator

[Classification]
Anatomical Therapeutic Chemical (ATC) classification > V VARIOUS > V03 ALL OTHER THERAPEUTIC PRODUCTS > V03A ALL OTHER THERAPEUTIC PRODUCTS > V03AB Antidotes > V03AB22 Amyl nitrite
Therapeutic category of drugs in Japan > 2  Agents affecting individual organs > 21  Cardiovascular agents > 217  Vasodilators > 2179  Others
Therapeutic category of drugs in Japan > 3  Agents affecting metabolism > 39  Other agents affecting metabolism > 392  Antidotes > 3929  Others
Drug groups > Cardiovascular agent > DG01657  Nitrovasodilator
Target-based classification of drugs > Enzymes > Lyases (EC4) > Phosphorus-oxygen lyases > GUCY1A
Target-based classification of drugs > Enzymes > Lyases (EC4) > Phosphorus-oxygen lyases > GUCY1B
Drugs listed in the Japanese Pharmacopoeia > Chemicals

[Comment]
Antidote (cyanide poisoning)
Same as: C07457
Therapeutic category: 2179 3929
ATC code: V03AB22
Product: D00517<JP>

[Cross-references]
CAS: 110-46-3
PubChem: 7847583
ChEBI: 2691
LigandBox: D00517
NIKKAJI: J5.092J
